# gcvT to gcvPB operon

Organism: Bacillus subtilis 168
Source: SubtiWiki

Genes in order:
1. gcvT (BSU_24570): aminomethyltransferase (glycine cleavage system protein T)
2. gcvPA (BSU_24560): glycine decarboxylase (subunit 1)
3. gcvPB (BSU_24550): glycine decarboxylase (subunit 2)

Termination: Gly-box
